Curated chemical-gene interactions, Comparative Toxicogenomics Database
Organism: Homo sapiens

The compound results in decreased expression of mRNA:
- AASS, ABAT, ABCA6, ABCA8, ABCB11, ABCC6P2, ABCC9, ABCG5, ABCG8, ACADSB, ACAT2, ACOT1, ACOT2, ACOX2, ACSF2, ACSL4, ACSM2A, ACSM2B, ACSM5, ACSS2, ADH1A, ADH1B, ADH4, ADH6, ADSS1, AFM, AGL, AGMO, AGPAT1, AGXT2, AHSG, ALAD, ALDH3A1, ALDH4A1, ALDH6A1, ALDH8A1, ALDOB, ALDOC, ALPL, ALPP, AMDHD1, AMPH, ANG, ANLN, ANP32E, ANXA13, AOC1, APAF1, APOC1, APPL2, AQP9, ARG1, ARHGEF39, ARL6IP1, ARRDC3, ART4, ASPM, ATAD2, ATAD5, ATG4A, ATP1A2, ATP2B2, ATP5IF1, ATP6V0E2, AURKA, AURKB, BAAT, BCAR3-AS1, BCHE, BDH1, BIRC5, BKGD, BMP4, BORA, BPHL, BRINP1, BRINP3, BUB1, C1orf226, C1QTNF1, C2orf72, C4BPB, C8A, C9, CALML4, CARD6, CASP14, CAVIN3, CCDC107, CCNA2, CCNB1, CCNF, CDC20, CDC20B, CDC25C, CDCA3, CDK1, CDK2, CDK2AP2, CEL, CENPA, CENPE, CENPI, CEP152, CFHR2, CFHR3, CFHR4, CHN2, CHST9, CIDEB, CKS2, CLDN14, CLEC2B, CLRN3, CNKSR2, CNN3-DT, COQ10A, CPED1, CPM, CPN1, CPS1, CRELD2, CROT, CRP, CXCL10, CYB561A3, CYGB, CYP1B1, CYP27A1, CYP2E1, CYP4F2, CYP4X1, CYP8B1, DAB1, DAO, DBH-AS1, DBP, DCAF11, DCK, DCXR, DEPDC1, DEPDC1B, DEPDC7, DGAT2, DHCR7, DHODH, DHRS1, DHTKD1, DIO1, DKK1 (PMID 32588087)
- DMGDH, DNAJB5, DNAJC3, DPP4, DPYD, DPYS, DSEL, E2F8, EBP, ECHDC2, ECT2, EHHADH, ELMO1, ELOVL6, ENDOG, ENTPD7, EPHA1, EPHX2, ERBB3, ERG28, ESCO2, ESPL1, ETV1, EYA4, F10, F11, F13B, F2R, F9, FAM111B, FAM171A2, FAM20A, SACK1D, FANCA, FASN, FAXDC2, FDFT1, FDPS, FEN1, FETUB, FMO3, FMO4, FMO5, FOXA1, FOXM1, FOXO3, FOXO4, FREM2, FZD1, G6PC1, GALNT11, GAS2, GAS2L3, GBA3, GBP2, GBP7, GCDH, GDA, GGH, GINS1, GJB1, GLDC, GLS2, GLUL, GLYAT, GLYATL1, GLYCTK, GNMT, GPD1, GPER1, GPR88, GPT, GRB7, GSTA2, GSTA4, GTSE1, GYS2, H2BC21, H3C10, H3C6, HAAO, HABP2, HAGH, HAL, HAO2, HEG1, HGD, HJV, HMGCS1, HMGCS2, HMMR, HNF4A, HNF4A-AS1, HPGD, HPR, HRCT1, HRG, HS1BP3-IT1, HSD17B13, HSD17B6, HSD3B1, HULC, IDH2, IDI1, IFITM2, IGF1, IL17RB, IL22RA1, INCENP, INHBC, INSIG1, IRF6, ITGB8, KCNJ16, KDELR3, KDM8, KDR, KHK, KIAA0040, KIF11, KIF14, KIF18B, KIF20A, KIF20B, KIF22, KLB, KLC4, KLKB1, KMO, KNG1, KNL1, KPNA2, KRT5, LDHA, LDHD, LDLR, LGR4, LIG1, LINC00294, LINC00844, LINC02348, LINC02499, LIPG, LMNB1, LPIN3, LRG1, LSS, LUM, MAGI3, MANEA (PMID 32588087)
- MANF, MARCHF2, MBL2, MCEE, MCF2, MELK, MFSD2A, MGP, MGST2, MICAL2, MINDY1, MKI67, MLXIPL, MMACHC, MMUT, MOGAT2, MOGAT3, MOSPD3, MPV17L2, MPZL2, MROCKI, MSMO1, MTFR2, MTMR4, MVD, MVK, MYORG, NAPEPLD, NCAPD2, NCAPD3, NDC80, NDRG2, NDUFA2, NDUFB1, NDUFB3, NFKBIZ, NMU, NNT, NR0B2, NSDHL, NT5E, NUDT1, NUSAP1, NXPH4, OPRPN, ORAI3, OSBPL5, OTC, OXER1, PAH, PAIP2B, PANK3, PAQR9, PBK, PBLD, PBXIP1, PCDHGC3, PCSK5, PCSK6, PCSK9, PCYOX1, PCYT2, PDE11A, PDE3B, PDE7B, PDGFD, PDIA4, PDK3, PDZK1, PDZK1IP1, PGC, PGLYRP2, PIAS3, PID1, PIEZO2, PIK3C2G, PIK3IP1, PKLR, PLA2G12B, PLA2G1B, PLAC8, PLCXD1, PLD1, PLD5, PLG, PLK1, PLXNC1, PNP, PNPLA3, POLA2, PON1, PON2, PPP1R1A, PRSS23, PXMP2, PXMP4, RAB26, RANBP3L, RBP5, RDH16, RECK, RFTN1, RGCC, RIPOR2, RNASE4, RNF152, RNF43, RRM1, RRM2, RTN1, RUNX2, S100A8, S100A9, S1PR1, SARDH, SC5D, SCARA3, SCP2, SDF2L1, SEC14L2, SELENBP1, SELENOO, SEMA4B, SEMA4G, SERPINA10, SERPINA11, SERPINA7, SERPIND1, SERPINF1, SESN3, SFN, SFXN3, SFXN5, SH3RF2, SIDT2, SKP2, SLC10A1, SLC10A5, SLC16A2, SLC1A1, SLC22A1, SLC22A10, SLC22A25, SLC23A1, SLC25A18, SLC25A44, SLC28A1, SLC2A12, SLC2A2, SLC31A2 (PMID 32588087)
- SLC35D1, SLC37A4, SLC38A3, SLC40A1, SLC46A3, SLC47A1, SLC5A12, SLC5A9, SLC6A1, SLC6A8, SLCO1B1, SLCO2B1, SLCO4C1, SMC4, SMLR1, SNORD3C, SNORD9, SNRNP35, SOD2-OT1, SORD, SOX13, SPAG5, SPANXC, SPARC, SPC24, SPP2, SQLE, ST6GAL1, ST6GALNAC2, ST6GALNAC6, STARD4, STARD5, STC1, SULT1C2, SULT2A1, SUV39H1, SYT7, TDP1, TECR, TEX11, THBS1, THRSP, TICRR, TIMELESS, TJP2, TLR4, TM4SF4, TM7SF2, TMEM106C, TMEM14A, TMEM150C, TMEM176A, FAABTP, TMEM86B, TMPO, TMPO-AS1, TIPE1, TNFRSF11B, TNFSF10, TNFSF14, TP53INP2, TRIM32, TROAP, TTK, TTPA, TUBB2A, TUBB4B, TXNDC16, UBE2T, UGT2A3, UGT2B10, UGT2B15, UGT2B7, UPB1, UPF3A, VIL1, VNN1, VSNL1, WDR72, WEE1, WNK3, XDH, XKRX, YPEL3, ZDHHC12, ZWINT (PMID 32588087)
- ACACB, ACVRL1, ADA, ADAM7, ADGRG3, ADORA2A, AFDN-DT, AKNA, ANKAR, ANKRD40, ANKS1B, AP1G2, AP5Z1, APRT, ARHGAP4, ARHGEF19, ARHGEF9, ARL16, ATP1A1, BAIAP3, BCLAF3, BRPF1, BTN3A1, BTN3A2, C1QTNF6, C3orf18, C3orf36, CAHM, CAMSAP2, CAPN10, CARD11, CBLB, CCAR2, CCDC69, CD22, CD3E, CDC37L1, CDKN2C, CEP78, CIITA, CLDN8, CLUH, CLYBL, CMTM1, CNP, CNTNAP3B, CPZ, CRIPAK, CRTC3, CTBP1, CTPS2, CTSW, CXXC5, CYB5B, DARS1, DBIL5P2, DCHS1, DENND1C, DGCR6, DGLUCY, DNAJC24, DSC1, DVL1, DVL3, EEF1D, EEF1G, EEF2, EFNA4, EIF3D, EPCAM, EPHB4, ERICH6B, ERMP1, ERP27, F3, FAM168A, FASTK, FBRS, FBXO32, FBXO41, FBXW7, FLT3LG, FUS, FYCO1, GATAD2A, GFAP, GJA10, GLI1, NOP53, GOLGA8A, GPR22, GPX8, HDAC7, HEXD, HMGA1, HNRNPUL2, HRAS, IDH3B, IFNL3, IGHD, IL27, INO80E, INPPL1, INTS7, ITGAD, ITGAL, ITGB7, KAT6B, KCNJ1, KCNN4, KLK15, KRTAP5-8, LAT, LEMD1, LGALS9C, LRRC23, LRRC47, LTB, MAP4K1, MAZ, MCRIP1, METTL4, MFSD8, MIRLET7BHG, MPRIP, MTFP1, MZB1, NCOR2, NELL2, NFATC1, NFATC3, NFS1, NISCH, NKX1-2, NLRC5, NOL6, NSUN2, NT5C, NUBP2, NUDCD3, NUFIP1, ODF2, P2RY8, PACS2, PAFAH1B3, PAX8, PCSK4, PIK3C2B, PLS1, PLXNB2 (PMID 25812627)
- PLXND1, POLR3H, POLRMT, PPARD, PPM1G, PPP1R12C, PPP1R14B, PRMT5, PRPF3, PRPF6, PRSS36, PYGM, QARS1, RAB11FIP4, RABL6, RASGRP2, RASL11A, RBBP4, RBM14, RBM41, RIOX1, RPL10L, RPL13, RPL28, RPL3, RPL8, RPLP0, RPS2, RPS2P32, RPUSD4, S100G, SBF1, SCARB1, SCRN2, SENP3, SERAC1, SETBP1, SFI1, SFMBT2, SGPL1, SHQ1, SLC25A13, SLC25A29, SLC25A6, SLC35F3, SLC37A1, SLC43A3, SMAD3, SMPD2, SPG7, SSR2, STAB1, STUM, SUN2, SUOX, SUPT16H, SURF6, SUSD4, SYTL2, TAP1, TBC1D10C, TCEA3, TCHP, TELO2, TGIF2, THOP1, TMEM138, TRIM65, TRPV6, TTL, TYK2, TYSND1, UBE2Q1, ULK3, URM1, VILL, VPS33A, VPS37B, VWC2L, WASH2P, WIZ, WNT10B, YTHDC1, ZAP70, ZC3H4, ZDHHC15, ZFYVE28, ZGPAT, ZGRF1, ZKSCAN5, ZMAT1, ZNF136, ZNF286A, ZNF609, ZNF614, ZNF615, ZNF629, ZNF850, ZNRF4, ZPLD1, ZRSR2, ZSCAN21 (PMID 25812627)
- AGRN, AHNAK2, AKR1C1, ANKRD52, ARFGEF2, ARHGAP45, ATOH8, ATXN2L, BCL9L, C1RL-AS1, C3, CAVIN1, CCL20, CCN2, CD24, CDH13, CEP131, CHST2, CLASRP, CPT1A, CTIF, CXCL3, CXCL8, DDX54, DOHH, EEF1A1, EEF1A1P13, EEF1A1P5, EGFR, EPN1, EPOP, FLYWCH1, FN1, GPRIN1, H1-4, H3C8, HDGFL2, HMGA2, HNRNPA0, HSPG2, ID1, IER3, IER5, IL18, IRF2BP1, IRX4, KIF1C, KLF16, KPNA4, LAMA5, LAMB3, LAMP1, LASP1, LATS2, LMNB2, MAP3K11, MAP7D1, MBD6, MCAM, MIR205HG, MLLT1, MRC2, MT1E, MT2A, MT2P1, MTA1, MT-RNR1, MT-RNR2, MTRNR2L12, MTRNR2L2, MTRNR2L8, NACC1, NBL1, NCLN, MT-ND3, NFE2L1, NIBAN2, OGFR, PER1, PHRF1, PLXNA2, PNPLA2, POMK, PPP1R13L, PPP1R37, PRRX2, PTBP3, PTMS, PTPN23, PTX3, RAB11FIP3, RAVER1, RECQL4, RING1, RPL23, RPL24, RPL27A, RPL37, RPL37A, RPL38, RPL39, RPL5, RPL7A, RPLP2, RPS11, RPS12, RPS21, RPS23, RPS24, RPS29, RPSA, S100A4, S100P, SAMD11, SART1, SBNO2, SCAF1, SEPTIN9, SF3A2, SFT2D2, SLC12A9, SLC38A10, SLC9A1, SNHG8, SNPH, SNRNP70, SOD2, TAF15, TFPI2, THRA, TMEM132A, CNOT12, TOR4A, TPT1, TSC22D4, TUBA1C, ZBTB7B, ZNF628, ZNF703 (PMID 38568856)
- ACTB, CYP7A1 (PMID 23567314)
- CYP2B6, UGT1A1 (PMID 38117326)
- GSTA1, SAA1 (PMID 35337807)
- RAG1, RAG2 (PMID 36326898)
- HMGCR (PMID 21641976)

The compound results in increased expression of mRNA:
- AARS1, ABCA12, ABCC4, ABCE1, ABITRAM, ABL2, ADGRG1, AFAP1, AIMP2, ALKBH8, ALPK2, ANK2, ANKRD27, APOL6, ARG2, ARHGEF2, ARIH2, ARK2C, ARL8A, ARRDC4, ASNS, ATF3, ATF4, ATP2B1, ATP2B4, AXIN1, BAIAP2L1, BCL2, BIRC3, BLOC1S2, BLTP3A, BOD1, BRF2, BYSL, C19orf48P, CAPN5, CARS1, CBLB, CBX4, CCDC178, CCDC59, CCDC85C, CCL20, CCN1, CCND2, CCPG1, CD14, CDC42EP1, CEBPG, CECR7, CEP290, CERS6, CFAP263, CFAP68, CFAP97, CHAC1, CHASERR, CHCHD10, CHST11, CLGN, CLIP1, CLIP4, CMKLR2, CMSS1, COX19, CPEB4, CREB3L3, CREBRF, CSRNP2, CSTA, CTH, CXCL16, CYP2A6, CYP2B7P, CYP3A4, DBN1, DCBLD1, DCLK1, DDIT4, DDX21, DDX50, DESI1, DKC1, DLG3, DNAJA3, DNAJC2, DOCK11, DPH2, DTD1, DUS3L, DUS4L, DUSP10, DUSP12, DUSP5, E2F5, EEF2KMT, EIF2S2, EIF4EBP1, EIF4EBP3, EIF5, EIF6, ELF3, EPB41L1, EPB41L4A-AS1, EPHA2, EPRS1, EREG, ERICH2, ERICH5, ERN1, EXOSC5, EXOSC8, FAM204A, FAM241A, FAM86C1P, FAM86C2P, FAM86EP, FAM86JP, FAM89A, TSLIG3C, FARSB, FGF21, FHL2, FLNB, FMNL2, FOXC1, FOXN3-AS1, FTH1, GADD45A, GADD45G, GART, GAS5, GCC1, GCLM, GDF15, GLIS3, GNL3, GPCPD1, GPRC5B, GPT2, GRHL1, GTF2IRD1, GTPBP2, GUF1, H1-0, HEATR1, HEMK2, HKDC1, HMOX1, HOXB9 (PMID 32588087)
- HSPA13, HSPBAP1, IARS1, ICAM1, IFIT5, IFRD1, IFRD2, IGFBP1, IGFBP3, IL15RA, IL18R1, IL33R, IL20RB, INHBE, INPP5B, IPO4, IQCB1, IRAK2, IRF1, IRF7, IRS2, ITGA5, ITPKA, ITPR1, JAG1, JMJD4, JMY, JPH1, JPX, JUNB, KANSL3, KCNQ3, KCTD13, KCTD15, KDM7A, KLC2, KLF10, KLF11, KLF4, KLHL5, LAMA4, LAMP3, LENG9, LHFPL2, LIAS, LINC01133, LINC01881, LONP1, LRATD2, LRCH2, LRRC31, LRRC37A3, LRRC8D, LTBP1, LYRM1, MAK16, MAN1B1-DT, MAPRE3, MBNL2, MED10, METAP1D, METRNL, METTL1, MICALL1, MIR3189, MIX23, MKNK2, MKX, MRTO4, MSC, MTHFD1L, MUTYH, MXD1, MYBBP1A, MYC, NAT9, NAV2, NBPF1, NCK2, NCOA7, NDUFAF4, NFIL3, NGRN, NIBAN1, NIFK, NLE1, NMI, NOB1, NOL6, NOP16, NOP2, NOP56, NOPCHAP1, NR1D1, NR2C2AP, NRCAM, NSMAF, NTN4, NUPR1, ODC1, P2RX7, PAK1IP1, PARP12, PCBD2, PCDH1, PCDHAC2, PCK2, PDE1C, PDGFA, PER2, PFDN2, PHGDH, PIERCE2, PKD1, PKN1, PLD6, PLIN4, PLK3, PMAIP1, PMS2, PNO1, POLR3C, PPARGC1A, PPDPF, PPIL6, PPM1L, PPRC1, PRDM16, PSAT1, PSMB10, PSME2, PSPH, PTPN9, PTX3, PUM3, PUS1, PUS7, PXDC1, PXK, PYGB, PYROXD1, QRSL1, QSOX2, QTMAN, RAB11FIP2, RAB3IL1, RARRES1, RASD1, RASD2, RBCK1 (PMID 32588087)
- RCAN2, RCC2, RELB, RETSAT, REXO4, RHBDD1, RHBDF2, RIOK1, RIOX2, RIPK2, RND3, RNF187, RPF2, RPL22L1, RPL36, RPP40, RRAGC, RRN3, RRP12, RRS1, RSL24D1, RUFY3, S100A14, SBF2-AS1, SCG5, SCMH1, SDSL, SEMA3D, SERPINE1, SERPINE2, SESN2, SFXN4, SGPL1, SGTB, SH2B3, SH3BGRL2, SH3BP2, SH3BP5, SHMT2, SIAH2, SIK1, SLC15A4, SLC16A1, SLC16A1-AS1, SLC16A9, SLC17A1, SLC17A3, SLC1A4, SLC1A5, SLC22A15, SLC25A33, SLC27A2, SLC35F6, SLC37A2, SLC38A1, SLC3A2, SLC43A1, SLC50A1, SLC6A9, SLC7A1, SLC7A11, SLC7A2, SLC7A5, SLC9A1, SLCO2A1, SLFN5, SMOX, SNAI2, SNHG12, SNHG15, SNHG17, SNHG32, SNHG8, SNTB1, SOBP, SOX9, SPIRE1, SPTBN2, SRXN1, STAC, STC2, STK32A, SUPV3L1, SURF2, TARS1, TATDN1, TBL1X, FYRD1, TCEA1, TES, TIMM44, TIMM9, TLR3, TMEM154, TMEM156, TMEM171, TMEM184A, TMEM267, TMEM268, TNFAIP2, TNFAIP3, TNFRSF12A, TNFRSF1B, TNFRSF21, TNFRSF9, TOB2P1, TOMM40L, TOR3A, TOX3, TPD52L1, TRIB3, TRIM16L, TRIM25, TRIM31, TRIM38, TRMT1, TRMT10B, TSEN15, TTC39B, TTLL11, TUBE1, TXLNG, TYRO3, TYW5, UBA6-DT, UBIAD1, UNC5B, UPP1, URB2, USP36, UTP15, UTP20, UTP25, UTP4, VEGFA, WARS1, WDR3, WDR43, WDR46, WDR74, XAF1, XPO5, XPOT, YARS1, YDJC, YRDC, ZBTB2, ZC3H8, ZEB2, ZFAND2A (PMID 32588087)
- ZNF146, ZNF22, ZNF593, ZPR1, ZSWIM7 (PMID 32588087)
- AADACL2, ACTR10, ADGRE4P, AGR2, AMBP, APLF, ARHGEF38, ASB14, B4GALT5, BNC1, C20orf203, CALCRL, CATSPERG, CD200, CDC42BPB, CDKN2D, CETN2, CHMP3, CIDEA, CLSPN, CNBD1, CRYBA1, CRYM, CSTL1, CYTL1, DDX11, DGKB, DGKH, DLG2, DNAAF5, DNAH6, DNAI7, DNAJB7, DPH3, DRC8, DRD5, EFR3B, EGFEM1P, ELOVL2, EMX2OS, ENTPD8, EPHA5, ETFBKMT, ETV4, EXTL1, ZBED11, FAM222B, FBLL1, FBXO39, FOLH1B, GABARAPL2, GABRG2, GKN2, GLB1L, GNGT1, GOLPH3L, GPR61, GPR83, GRXCR1, GUSBP10, HNMT, HOXD8, IFNA10, IFT20, IGLV6-57, ITGA2, KMO, KRT24, KRTAP13-2, LACC1, LAMTOR5, LCE3C, LINC00506, LINC00589, LOX, LRCH3, LRRC71, LRRN1, LY6S-AS1, MAGEA8, MAGI2, MAT1A, MB, MCMDC2, MED12L, MIER3, MISP, MMD2, MOAP1, MOCOS, MPL, MRPS15, MYOZ2, NCKAP1, NDRG4, NDUFB6, NGB, NOL7, NOX3, NUTM2D, ODAD2, OR51Q1, PCDHA1, PCDHA11, PCDHB15, PCTP, PLCE1, PLD1, PRB2, PTH1R, RADIL, REG4, REXO2, RGS6, RIBC2, SCN1A, SIAH3, SLC17A5, SLC26A7, SNTN, SPX, TAS2R8, TMEM14C, TMEM272, TNFSF15, TPBG, TPD52L3, TRIM42, TSTD2, UBE4B, UQCR11, WFDC8, WFIKKN2, WIF1, CCN4, GET1, XKR5, YAE1, ZNF441, ZNF541, ZNF695, ZNF770 (PMID 25812627)
- ABCB4, ACOX1, ACSL1, ALAS1, ANGPTL4, APOA2, APOA5, CPT1A, CYP2B6, CYP4A11, DDIT3, FABP1, HADHA, HMGCS2, PDK4, PLIN2, POR, PPARD, SCD, TXNIP (PMID 23567314)
- AP1AR, BNIP3, CA9, GNAS, MAL2, PPP1R15B, SLC2A1, STC1, SUSD2, TIGD6, WDR54 (PMID 38568856)
- ABCA1, CPT1B, GSTM3, NFE2L2, NQO1, SULT2A1 (PMID 35337807)
- PPARA, PPARG (PMID 28558994)
- ANXA10 (PMID 38117326)
- HSPA1B (PMID 39933616)

The compound results in decreased expression of protein:
- CD40, CSF1, CSTB, DKK1, ESM1, FGF23, HGF, PAR1, RETN, SPON1, VEGFA (PMID 32916415)

The compound affects the expression of protein:
- ACP5, AOC3, CLEC1A, HMOX1, LRP11, MCAM, SPARCL1, SSC5D (PMID 38537583)

The compound affects the methylation of gene:
- DPAGT1, EPB41L3, HIF1A, RADIL, RNF13, SLC6A2, TLCD4, TMEM260 (PMID 35266797)

The compound results in decreased activity of protein:
- GPT (PMID 29156323)
- HSD11B2 (PMID 36878351)
- HSD3B1 (PMID 36122607)
- SRD5A1 (PMID 38574835)

The compound affects the expression of mRNA:
- CYP3A4, FABP1 (PMID 38117326)

The compound results in increased activity of protein:
- NR1I2 (PMID 28115241)
- PPARA (PMID 28857218)

The compound binds to protein:
- PPARA (PMID 35752307)
- THRA (PMID 24819616)

The compound results in increased phosphorylation of protein:
- NTRK2 (PMID 34394001)

The compound results in decreased secretion of protein:
- TSHB (PMID 29488882)

Interactions in context:
- [perfluorooctane sulfonic acid co-treated with perfluorooctanoic acid co-treated with the compound co-treated with perfluorohexanesulfonic acid] results in decreased expression of ACAT2 mRNA (PMID 38117326)
- [perfluorooctane sulfonic acid co-treated with perfluorooctanoic acid co-treated with the compound co-treated with perfluorohexanesulfonic acid] results in decreased expression of ADH4 mRNA (PMID 38117326)
- [perfluorooctane sulfonic acid co-treated with perfluorooctanoic acid co-treated with the compound co-treated with perfluorohexanesulfonic acid] results in increased expression of CCL20 mRNA (PMID 38117326)
- [perfluorooctane sulfonic acid co-treated with perfluorooctanoic acid co-treated with the compound co-treated with perfluorohexanesulfonic acid] results in increased expression of CPT1A mRNA (PMID 38117326)
- [perfluorooctane sulfonic acid co-treated with perfluorooctanoic acid co-treated with the compound co-treated with perfluorohexanesulfonic acid] results in increased expression of CYP2B6 mRNA (PMID 38117326)
- [perfluorooctane sulfonic acid co-treated with perfluorooctanoic acid co-treated with the compound co-treated with perfluorohexanesulfonic acid] results in increased expression of CYP3A4 mRNA (PMID 38117326)
- [the compound binds to CYP3A7 protein] which results in decreased activity of CYP3A7 protein (PMID 36638633)
- [perfluorooctane sulfonic acid co-treated with perfluorooctanoic acid co-treated with the compound co-treated with perfluorohexanesulfonic acid] results in decreased expression of CYP7A1 mRNA (PMID 38117326)
- the compound binds to and results in increased activity of ESR1 protein (PMID 21163906)
- [perfluorooctane sulfonic acid co-treated with perfluorooctanoic acid co-treated with the compound co-treated with perfluorohexanesulfonic acid] affects the expression of FABP1 mRNA (PMID 38117326)
- [perfluorooctane sulfonic acid co-treated with perfluorooctanoic acid co-treated with the compound co-treated with perfluorohexanesulfonic acid] results in decreased expression of HMGCR mRNA (PMID 38117326)
- [perfluorooctane sulfonic acid co-treated with perfluorooctanoic acid co-treated with the compound co-treated with perfluorohexanesulfonic acid] affects the expression of HMGCS2 mRNA (PMID 38117326)
- [the compound co-treated with perfluorooctanoic acid] results in increased activity of NR1I2 protein (PMID 28115241)
- [perfluorooctane sulfonic acid co-treated with the compound] results in increased activity of NR1I2 protein (PMID 28115241)
- [perfluorooctane sulfonic acid co-treated with perfluorooctanoic acid co-treated with the compound co-treated with perfluorohexanesulfonic acid] affects the expression of PDK4 mRNA (PMID 38117326)
- [perfluorooctane sulfonic acid co-treated with perfluorooctanoic acid co-treated with the compound co-treated with perfluorohexanesulfonic acid] results in increased expression of PLIN2 mRNA (PMID 38117326)
- [perfluorooctane sulfonic acid co-treated with perfluorooctanoic acid co-treated with the compound co-treated with perfluorohexanesulfonic acid] results in increased expression of POR mRNA (PMID 38117326)
- the compound binds to and results in decreased activity of PTPN11 protein (PMID 27572461)
- the compound inhibits the reaction [SLC22A11 protein results in increased import of estrone sulfate] (PMID 20639259)
- SLC22A11 protein results in increased transport of the compound (PMID 36436016)
- [Chlorine co-treated with the compound] inhibits the reaction [SLC22A12 protein results in increased import of Uric Acid] (PMID 20639259)
- SLC22A8 protein results in increased uptake of the compound (PMID 39343156)
- the compound affects the reaction [Thyroxine binds to TTR protein] (PMID 27528273)
- [perfluorooctane sulfonic acid co-treated with perfluorooctanoic acid co-treated with the compound co-treated with perfluorohexanesulfonic acid] results in decreased expression of UGT1A1 mRNA (PMID 38117326)

Effects on cell and tissue processes:
- [the compound results in decreased adiponectin secretion] which results in decreased secretion of ADIPOQ protein, in Serum (PMID 31216000)
- the compound affects alpha-linolenic acid metabolic process, in Serum (PMID 33991873)
- the compound affects alpha-linolenic acid metabolic process, in Fetal Blood (PMID 33991873)
- the compound results in increased animal organ development, in Abdomen (PMID 34500361)
- the compound affects arachidonic acid metabolic process, in Serum (PMID 33991873)
- the compound affects arachidonic acid metabolic process, in Fetal Blood (PMID 33991873)
- [Fluorocarbons results in increased abundance of the compound] which results in decreased bone mineralization, in Femur (PMID 35750749)
- [Fluorocarbons results in increased abundance of the compound] which results in increased bone mineralization, in Femur (PMID 35750749)
- the compound results in decreased bone mineralization, in Femur (PMID 26058082)
- the compound results in decreased bone mineralization, in Femur Neck (PMID 26058082)
- the compound results in decreased bone mineralization, in Spine (PMID 26058082)
- the compound results in decreased bone mineralization, in Pelvic Bones (PMID 34585601)
- the compound results in decreased bone mineralization, in Arm Bones (PMID 34585601)
- the compound results in increased cell death, in Hep G2 Cells (PMID 39933616)
- [perfluorooctanoic acid co-treated with perfluorooctane sulfonic acid co-treated with perfluorodecanoic acid co-treated with the compound co-treated with perfluorohexanesulfonic acid co-treated with perfluoroundecanoic acid] results in decreased cell death, in Bone and Bones, Cell Line, Tumor (PMID 26599974)
- the compound affects cellular metabolic process, in Liver, Cell Line, Tumor (PMID 38117326)
- the compound results in decreased cellular metabolic process, in Retinal Pigment Epithelium, Cell Line, Transformed (PMID 35380827)
- the compound results in decreased cellular metabolic process, in Lymphoid Tissue, Cell Line, Tumor (PMID 36326898)
- the compound results in decreased cellular metabolic process, in Hepatocytes, Cell Line (PMID 36864359)
- the compound results in decreased cellular metabolic process, in B-Lymphocytes, Cell Line, Tumor (PMID 38549690)
- the compound results in decreased cellular metabolic process, in Jurkat Cells (PMID 38549690)
- [perfluorooctane sulfonic acid co-treated with perfluorooctanoic acid co-treated with the compound co-treated with perfluorohexanesulfonic acid] results in increased cellular metabolic process, in Liver, Cell Line, Tumor (PMID 38117326)
- [the compound affects cholesterol metabolic process] which affects the abundance of Cholesterol, in Serum (PMID 33993001, 36069575)
- [the compound affects cholesterol metabolic process] which affects the abundance of Cholesterol, LDL, in Serum (PMID 33993001)
- the compound affects cognition, in Brain (PMID 32272335)
- [the compound results in increased corticotropin-releasing hormone secretion] which results in increased secretion of CRH protein, in Plasma (PMID 33824413)
- the compound results in decreased developmental growth, in Musculoskeletal System (PMID 26895313)
- the compound affects diacylglycerol metabolic process, in Plasma (PMID 33113464)
- the compound affects DNA methylation on cytosine within a CG sequence, in Fetal Blood (PMID 33356526)
- the compound affects DNA methylation on cytosine within a CG sequence, in Fetal Blood, Blood Cells (PMID 35266797)
- the compound affects DNA methylation on cytosine within a CG sequence, in Serum, Leukocytes (PMID 35266797)
- the compound results in decreased glomerular filtration, in Kidney (PMID 23482063)
- the compound affects glucose homeostasis, in Plasma (PMID 32807188)
- [the compound affects glucose homeostasis] which affects the abundance of Blood Glucose, in Plasma (PMID 33984575)
- the compound results in decreased inflammatory response, in Plasma (PMID 32916415)
- [the compound results in decreased activity of GPT protein] which results in decreased L-alanine:2-oxoglutarate aminotransferase activity, in Plasma (PMID 29156323)
- the compound affects learning, in Brain (PMID 32521479)
- the compound affects linoleic acid metabolic process, in Serum (PMID 33991873)
- the compound affects linoleic acid metabolic process, in Fetal Blood (PMID 33991873)
- the compound affects lipid metabolic process, in Fetal Blood (PMID 32634666)
- the compound results in decreased mammary gland morphogenesis, in Mammary Glands, Human, Epithelial Cells, Cell Line (PMID 27511595)
- [the compound co-treated with perfluorooctane sulfonic acid] results in increased negative regulation of cell growth, in Hep G2 Cells (PMID 36341878)
- the compound results in increased negative regulation of cell growth, in Hep G2 Cells (PMID 36341878)
- the compound results in increased negative regulation of trophoblast cell migration, in Trophoblasts (PMID 35548680)
- [the compound results in increased positive regulation of bile acid metabolic process] which results in increased abundance of Glycochenodeoxycholic Acid, in Liver (PMID 34627976)
- [the compound results in increased positive regulation of bile acid metabolic process] which results in increased abundance of Taurochenodeoxycholic Acid, in Liver (PMID 34627976)
- [the compound results in increased positive regulation of bile acid metabolic process] which results in increased abundance of Taurocholic Acid, in Liver (PMID 34627976)
- the compound results in increased positive regulation of cell death, in Mammary Glands, Human, Epithelial Cells, Cell Line (PMID 27511595)
- the compound results in increased positive regulation of cell population proliferation, in Liver, Hepatocytes (PMID 35337807)
- the compound results in increased positive regulation of reactive oxygen species biosynthetic process, in Hep G2 Cells (PMID 36075290)
- the compound results in increased positive regulation of telomere maintenance via telomere lengthening, in Fetal Blood, Telomere (PMID 34193151)
- [the compound results in increased positive regulation of thyroid hormone generation] which results in increased secretion of and results in increased abundance of Triiodothyronine, in Blood (PMID 31518930)
- Iodine deficiency affects the reaction [[the compound results in increased positive regulation of thyroid-stimulating hormone secretion] which results in increased secretion of TSHB protein], in Serum (PMID 26517287)
- the compound affects psychomotor behavior, in Brain (PMID 32272335)
- [the compound affects regulation of lipid biosynthetic process] which affects the abundance of Fatty Acids, Unsaturated, in Milk, Human (PMID 34500360)
- [the compound affects regulation of lipid biosynthetic process] which affects the abundance of milk fat globule, in Milk, Human (PMID 34500360)
- [the compound affects regulation of lipid biosynthetic process] which affects the abundance of Phospholipids, in Milk, Human (PMID 34500360)
- [the compound affects regulation of lipid biosynthetic process] which affects the abundance of Triglycerides, in Milk, Human (PMID 34500360)
- [the compound affects regulation of thyroid hormone generation] which results in decreased secretion of TSHB protein, in Plasma (PMID 29488882)
- the compound results in decreased respiratory system process, in Lung (PMID 30737192)
- the compound affects sensory perception of sound, in Ear (PMID 32474307)
- the compound affects steroid biosynthetic process, in Serum (PMID 33991873)
- the compound affects steroid biosynthetic process, in Fetal Blood (PMID 33991873)
- Iodine deficiency affects the reaction [[the compound results in increased thyroid hormone metabolic process] which results in increased secretion of Triiodothyronine], in Serum (PMID 26517287)
- the compound affects thyroid hormone metabolic process, in Fetal Blood (PMID 33243245)
- the compound affects triglyceride metabolic process, in Liver, Cell Line (PMID 32588087)
- [the compound affects triglyceride metabolic process] which results in increased abundance of Triglycerides, in Liver, Cell Line (PMID 32588087)
- [perfluorooctane sulfonic acid co-treated with perfluorooctanoic acid co-treated with the compound co-treated with perfluorohexanesulfonic acid] affects triglyceride metabolic process, in Liver, Cell Line, Tumor (PMID 38117326)
- [[perfluorooctane sulfonic acid co-treated with perfluorooctanoic acid co-treated with the compound co-treated with perfluorohexanesulfonic acid] affects triglyceride metabolic process] which results in increased abundance of Triglycerides, in Liver, Cell Line, Tumor (PMID 38117326)

Compound: perfluoro-n-nonanoic acid (MeSH C101816)
